Automatic matches of the figure's words to Homo sapiens gene names (unchecked): FOS, AKT1, AKT2, IRF6, AKT3, NFKB1, MAPK1, JUND, FOSL1, PIK3R5, PIK3R4, PIK3CA, PIK3CB, FOSB, FOSL2, JUN, JUNB, MYD88, TLR4, MAPK12, MAPK3, NFKBIA, MAPK13, MAPK8, MAPK9, MAPK10, PIK3R6, PIK3CD, PIK3CG, LY96, MAPK11, MAPK14, PIK3R3

Caption: Proposed model of 25HC preventing LPS‐induced TLR4 signalling pathway. LPS binding to MD2 promotes the dimerization of TLR4/MD‐2. The conformational changes in the TLR4 induce the recruitment of intracellular adaptor proteins to activate the downstream signalling pathway. The MyD88‐dependent pathway involves activation of MAPK cascades and IKK (IκB kinase). Phosphorylation of IKKs leads to degradation of IκBα and the release of NF‐κB. Transcription factors such as NF‐κB, AP‐1 and etc. participate in driving gene expression of proinflammatory cytokines. The activated PI3K/Akt in the downstream of TLR4 induces nuclear translation of NF‐κB. 25HC could directly interact with MD2 to prevent LPS‐induced activation of Akt and NF‐κB signal pathway
Paper: 25‐Hydroxycholesterol protects against acute lung injury via targeting MD‐2. Wei Ouyang, et al. J Cell Mol Med. 2018 Nov;22(11):5494-5503. PMC6201372, F6
Pathway figure: Proposed model of 25HC preventing LPS‐induced TLR4 signalling pathway
